RHEA:47376: (25R)-3beta,26-dihydroxycholest-5-en-7-one + 2 reduced [adrenodoxin] + O2 + 2 H(+) = (25R)-3beta-hydroxycholest-5-en-7-one-26-al + 2 oxidized [adrenodoxin] + 2 H2O

Left side:
- (25R)-3beta,26-dihydroxycholest-5-en-7-one [(25R)-3β,26-dihydroxycholest-5-en-7-one]: CHEBI:87653; formula C27H44O3, charge 0; SMILES C[C@@H](CO)CCC[C@@H](C)[C@H]1CC[C@H]2[C@@H]3C(=O)C=C4C[C@@H](O)CC[C@]4(C)[C@H]3CC[C@]12C
- O2 [dioxygen]: CHEBI:15379; formula O2, charge 0; SMILES O=O
- 2 x reduced [adrenodoxin]: GENERIC:9998; reactive part [2Fe-2S](1+) (CHEBI:33738)
- 2 x H(+) [hydron]: CHEBI:15378; formula H, charge 1; SMILES [H+]
Right side:
- (25R)-3beta-hydroxycholest-5-en-7-one-26-al [(25R)-3β-hydroxycholest-5-en-7-one-26-al]: CHEBI:87677; formula C27H42O3, charge 0; SMILES C[C@H](CCC[C@@H](C)C=O)[C@H]1CC[C@H]2[C@@H]3C(=O)C=C4C[C@@H](O)CC[C@]4(C)[C@H]3CC[C@]12C
- 2 x oxidized [adrenodoxin]: GENERIC:9999; reactive part [2Fe-2S](2+) (CHEBI:33737)
- 2 x H2O [water]: CHEBI:15377; formula H2O, charge 0; SMILES O
Reaction SMILES (left to right): [H][C@]12CC[C@@]3(C)[C@@]([H])(CC[C@]3([H])[C@H](C)CCC[C@@H](C)CO)[C@]1([H])C(=O)/C=C1/C[C@@H](O)CC[C@@]12C.S1[Fe]S[Fe+]1.S1[Fe]S[Fe+]1.O=O.[H+].[H+]>>[H]C(=O)[C@H](C)CCC[C@@H](C)[C@@]1([H])CC[C@]2([H])[C@]1(C)CC[C@@]1([H])[C@@]2([H])C(=O)/C=C2/C[C@@H](O)CC[C@@]21C.S1[Fe+]S[Fe+]1.S1[Fe+]S[Fe+]1.[H]O[H].[H]O[H]
Status: approved, chemically balanced.

Enzymes curated in Swiss-Prot (4 proteins, 4 organisms):
- Homo sapiens (Human): CYP27A1, Sterol 26-hydroxylase, mitochondrial (Q02318; physiological direction left-to-right; experimental; PMID:21411718)
- Mus musculus (Mouse): Cyp27a1, Sterol 26-hydroxylase, mitochondrial (Q9DBG1; physiological direction left-to-right; by similarity)
- Oryctolagus cuniculus (Rabbit): CYP27A1, Sterol 26-hydroxylase, mitochondrial (P17177; physiological direction left-to-right; by similarity)
- Rattus norvegicus (Rat): Cyp27a1, Sterol 26-hydroxylase, mitochondrial (P17178; physiological direction left-to-right; by similarity)

Literature: PMID:21411718
